Reaction: 3-methylhexane-1,3-diol + glutathione = 3-(glutathion-S-yl)-3-methylhexan-1-ol + H2O
Mass and charge balanced.

The same reaction in each source database:
- MetaCyc: glutathione + 3-methylhexane-1,3-diol => 3-(glutathion-S-yl)-3-methylhexan-1-ol + H2O

Names: glutathione transferase
EC numbers: 2.5.1.18 (glutathione transferase)
Source identifiers: MetaCyc RXN-22552
MetaNetX MNXR199381
